Relations of Homo sapiens TMPRSS9 in Comparative Toxicogenomics Database, through Pathway Commons

TMPRSS9 is affected by 2,3,7,8-tetrachlorodibenzodioxine [PMID 27913140, 33387578]; N(alpha)-methyl-L-tryptophan [PMID 31054353]; N-Nitrosopyrrolidine [PMID 32234424]; Resveratrol [PMID 23557933]; aflatoxin B1 [PMID 30157460, 32234424]; amiodarone [PMID 19774075]; benzo[a]pyrene [PMID 21839799, 22300585, 27901495, 32234424, 34015484]; cadmium dichloride [PMID 21457566]; trichostatin A [PMID 28542535]; valproic acid [PMID 29154799].